Intra-Golgi traffic

Organism: Homo sapiens
Source: Reactome R-HSA-6811438

The mammalian Golgi consists of at least three biochemically distinct cisternae, cis-, medial- and trans (reviewed in Szul and Sztul, 2011; Day et al, 2013). The structure and function of the Golgi are tightly interconnected, such that proteins that are required for protein transport through the Golgi are often also required for the organization of the Golgi stacks, and vice versa (reviewed in Liu and Storrie, 2012; Liu and Storrie, 2015; Chia and Gleeson, 2014; Munro, 2011). Newly synthesized proteins from the ER and ERGIC are received at the cis face of the Golgi and flow through to the trans-Golgi before being released to the trans-Golgi network (TGN) for further secretion to the endolysosomal system, plasma membrane or extracellular region. Retrograde flow from the trans- to cis-cisternae moves endocytosed cargo from the extracellular region, the plasma membrane and the endolysosomal system back towards the ER. Intra-Golgi retrograde traffic also returns resident Golgi proteins to their appropriate cisternae, in this way facilitating cisternal remodeling or maturation (reviewed in Boncompain and Perez, 2013; Day et al, 2013). Intra-Golgi traffic in both directions is mediated by COPI carriers, with specificity of transport being determined at least in part by the complement of SNAREs, RABs and tethering proteins involved (reviewed in Szul and Sztul, 2011; Spang 2013; Willet et al, 2013; Chia and Gleeson, 2014).
References, PMID: 25343031, 22013193, 23839779, 23732476, 22581368, 25708460, 21436057, 23881164, 23846822

Part of: Intra-Golgi and retrograde Golgi-to-ER traffic

Steps, following the curated links (steps without a link are placed after those that make their inputs):

Reaction 1: The COG complex and CUX1 and GOLGA5 dimers contribute to intra-Golgi vesicle tethering
Equation: intra-Golgi cargo:GOLGA5 dimer:GOSR1 [transport vesicle] + COG complex [Golgi membrane] + STX5:PalmC-YKT6:BET1L [Golgi membrane] + CUX1 dimer [Golgi membrane] => COG complex:CUX1 dimer:GOLGA5 dimer:STX5:PalmC-YKT6:BET1L:GOSR1:intra-Golgi retrograde cargo [Golgi membrane]
Positive regulators: RAB33B:GTP [Golgi membrane]
Dimeric medial Golgins CUX1 (also known as CASP) and GOLGA5 (also known as Golgin-84) act in conjunction with the COG complex to tether retrograde vesicles moving within the Golgi stacks (Bascom et al, 1999; Gillingham et al, 2002; Malsam et al, 2005; Sohda et al, 2007; Sohda et al, 2010; reviewedin Szul and Sztul, 2011). Intra-Golgi vesicles are COPI-dependent, but distinct from anterograde ERGIC-to-Golgi COPI vesicles by virtue of their cargo (generally returning Golgi and ER-resident enzymes to their appropriate location in the secretory pathway, and notably lacking p24 family members; other intra Golgi cargo includes toxins such as Shiga) and the SNARE complexes they interact with (Orci et al, 1997; Lanoix et al, 2001; Malsam et al, 2005). The yeast homologue of GOLGA5, COY1, shows a genetic interaction with yeast SNARE GOS1 (human GOSR1), suggesting the intra-Golgi vesicles may rely on a GOSR1:STX5:BET1L and YKT6 SNARE complex, though the identity of the t-SNARE complex remains to be substantiated (Gillingham et al, 2002; Sohda et al, 2010). Removal of the COPI-coat is required prior to CUX1- and GOLGA5-mediated vesicle tethering (Malsam et al, 2005). Intra-Golgi transport also depends on medial RAB protein RAB33b (Jiang et al, 2005; Valsdottir et al, 2001; Pusapati et al, 2012; Starr et al, 2010). Disruption of RAB33b abolishes retrograde traffic of Shiga toxin from the trans- to cis-Golgi, and abolishes the RAB6-dependent relocalization of Golgi resident enzymes. This suggests that RAB6 and RAB33b may form sequentially acting RAB cascade that mediates intra-Golgi traffic (Starr et al, 2010; Pusapati et al, 2012). RAB33b has also been shown to interact with the RAB6 GEF RIC1:RGP1, although the significance of this interaction is unclear. In addition, RAB33b interacts by co-immunoprecipitation with endosomal proteins RABEP1 (also known as Rabaptin-5), RABGEF1 (Rabex5) and KIF20A (Rabkinesin 6); the relevance of these interactions is likewise unknown (Valsdottir et al, 2001).
Where:
  intra-Golgi cargo:GOLGA5 dimer:GOSR1 = complex of GOSR1, intra-Golgi cargo, GOLGA5 dimer
  intra-Golgi cargo = any of GOLIM4, MAN1A1, MAN1A2, MAN1C1, MAN2A1, MAN2A2
  GOLGA5 dimer = complex of 2 GOLGA5
  COG complex = complex of COG2, COG3, COG4, COG1, COG7, COG8, COG5, COG6
  STX5:PalmC-YKT6:BET1L = complex of BET1L, STX5, PalmC-YKT6
  PalmC-YKT6: with S-palmitoyl-L-cysteine at 194
  CUX1 dimer = complex of 2 CUX1
  COG complex:CUX1 dimer:GOLGA5 dimer:STX5:PalmC-YKT6:BET1L:GOSR1:intra-Golgi retrograde cargo = complex of COG complex, GOSR1, STX5:PalmC-YKT6:BET1L, intra-Golgi cargo, GOLGA5 dimer, CUX1 dimer
  RAB33B:GTP = complex of GTP, GGC-RAB33B
  GGC-RAB33B: with S-geranylgeranyl-L-cysteine at 229, S-geranylgeranyl-L-cysteine at 227
References, PMID: 11718716, 20874812, 8636227, 11748249, 9244307, 15758030, 12429822, 23091056, 22013193, 9915833, 20163571, 15718469, 17274799
Followed by: step 2

Reaction 2: Formation of cis-SNARE complex and membrane fusion in intra-Golgi retrograde traffic
Equation: COG complex:CUX1 dimer:GOLGA5 dimer:STX5:PalmC-YKT6:BET1L:GOSR1:intra-Golgi retrograde cargo => COG complex + intra-Golgi cargo + STX:PalmC-YKT6:BET1L:GOSR1 + GOLGA5 dimer + CUX1 dimer
Location: Golgi membrane
Formation of the cis-SNARE complex accompanies membrane fusion, releasing the intra-Golgi cargo into the subsequent Golgi stack and allowing tethering factors to be recycled for subsequent rounds of docking (reviewed in Sudhof and Rothman 2009; Hong and Lev, 2014).
Where:
  STX:PalmC-YKT6:BET1L:GOSR1 = complex of GOSR1, STX5:PalmC-YKT6:BET1L
References, PMID: 24119662, 19164740
Followed by: step 3

Reaction 3: NSF and SNAPs bind the cis-SNARE at the Golgi
Equation: NSF hexamer [cytosol] + 3 SNAPs [cytosol] + STX:PalmC-YKT6:BET1L:GOSR1 [Golgi membrane] => STX5:PalmC-YKT6:BET1L:GOSR1:NSF hexamer:3xSNAPs [Golgi membrane]
The cis-SNARE complex of STX5:PalmC-YKT6:BET1L:GOSR1 binds the NSF hexamer and alpha-SNAPs prior to the energy dependent disassembly for reuse (reviewed in Sudhof and Rothman, 2009; Hong and Lev, 2014).
Where:
  NSF hexamer = complex of 6 NSF
  SNAPs = any of NAPA, NAPB, NAPG
  STX5:PalmC-YKT6:BET1L:GOSR1:NSF hexamer:3xSNAPs = complex of NSF hexamer, 3 SNAPs, STX:PalmC-YKT6:BET1L:GOSR1
References, PMID: 24119662, 19164740
Followed by: step 4

Reaction 4: ATP hydrolysis by NSF disassembles the cis-SNARE at the Golgi membrane
Equation: STX5:PalmC-YKT6:BET1L:GOSR1:NSF hexamer:3xSNAPs [Golgi membrane] + ATP [cytosol] => NSF hexamer [cytosol] + ADP [cytosol] + 3 SNAPs [cytosol] + GOSR1 [Golgi membrane] + STX5 [Golgi membrane] + BET1L [Golgi membrane] + PalmC-YKT6 [Golgi membrane]
Enzyme or catalyst: STX5:PalmC-YKT6:BET1L:GOSR1:NSF hexamer:3xSNAPs [Golgi membrane], ATP hydrolysis activity (EC 3.6.1.3)
NSF-mediated ATP hydrolysis promotes disassembly of the cis-SNARE complex, allowing the SNAREs to be reused in subsequent rounds of vesicle fusion (reviewed in Sudhof and Rothman, 2009; Hong and Lev, 2014).
References, PMID: 24119662, 19164740

Reaction 5: The COG tethering complex interacts with numerous SNAREs at the Golgi membrane
Equation: COG complex + other COG interacting snares => COG complex:Golgi snares
Location: Golgi membrane
Octameric COG (Conserved Oligomeric Golgi) is a Golgi localized tethering complex that aids in the capture of vesicles during intra-Golgi traffic as well as the capture of retrograde vesicles from the endosome at the trans-Golgi network (Zolov and Lupashin, 2005; reviewed in Willet et al, 2013a). Consistent with this, the COG complex interacts with many of the proteins involved in vesicle targeting, including SNAREs, coat proteins and RABs, among others. At the Golgi, COG has been shown to interact with Golgi SNAREs STX6, STX6, STX16, GOSR1, GOSR2, BET1L, SNAP29, VPS45 and VTI1A, but not other Golgi SNAREs and not ERGIC-resident SNAREs (Suvorora et al, 2002; Laufman et al, 2009; Laufman et al, 2011; Laufman et al, 2013; Shestakova et al, 2007; Willet et al, 2013b). The function of each of these COG-Golgi SNARE interactions has not yet been characterized in full detail (reviewed in Willet et al, 2013a).
Where:
  other COG interacting snares = any of SNAP29, STX16, STX5, STX6, GOSR2, GOSR1, BET1L, VTI1A, VPS45
  COG complex:Golgi snares = complex of COG complex, other COG interacting snares
References, PMID: 23839779, 19536132, 21807881, 23462996, 15728195, 12011112, 23378023, 18086915

Reaction 6: The COG complex binds RABs at the Golgi membrane
Equation: COG complex + other COG-interacting RABs => COG complex:RABs
Location: Golgi membrane
Large scale screens have identified numerous RAB proteins that interact with components of the COG complex (Fukuda et al, 2008; Miller et al, 2013; reviewed in Willet et al, 2013). Although RAB proteins are known to play key roles in trafficking and Golgi structure and function, the significance of some of these interactions is not yet clear (Kelly et al, 2012; Liu et al, 2013; reviewed in Liu and Storrie, 2015).
Where:
  other COG-interacting RABs = any of RAB30:GTP, RAB36:GTP, RAB39A:GTP, RAB41:GTP
  RAB30:GTP = complex of RAB30, GTP
  RAB36:GTP = complex of GTP, RAB36
  RAB39A:GTP = complex of GTP, RAB39A
  RAB41:GTP = complex of GTP, RAB41
  COG complex:RABs = complex of COG complex, other COG-interacting RABs
References, PMID: 18256213, 23239882, 23839779, 25708460, 23936529, 22188167

Reaction 7: CYTH proteins bind ARF1:GTP
Equation: ARF1:GTP [Golgi membrane] + CYTH1,2,3,4 [cytosol] => ARF1:GTP:CYTH1,2,3,4 [Golgi membrane]
Cytohesin (CYTH) proteins 1, 2, 3 and 4 are ARF guanine nucleotide exchange factors (GEFs) for ARF1 as well as other ARFs. Recruitment to the membrane is mediated by direct interaction with ARF1:GTP as well as an interaction between the CYTH plexstrin homology (PH) domain and the lipid membrane (Chardin et al, 1996; Betz et al, 1998; Mossessova et al, 1998; Cherfils et al, 1998; Franco et al, 1998; Osagawara et al, 2000; Malaby et al, 2013).
Where:
  ARF1:GTP = complex of GTP, Arf1
  CYTH1,2,3,4 = any of CYTH1, CYTH2, CYTH3, CYTH4
  ARF1:GTP:CYTH1,2,3,4 = complex of ARF1:GTP, CYTH1,2,3,4
References, PMID: 9510256, 23940353, 10652308, 9707577, 9653114, 9476900, 8945478
Followed by: step 8

Reaction 8: CYTH proteins stimulate ARF1 GTPase activity
Equation: ARF1:GTP:CYTH1,2,3,4 => ARF1:GDP:CYTH1,2,3,4
Location: Golgi membrane
Enzyme or catalyst: ARF1:GTP:CYTH1,2,3,4, GTPase activity (active unit: Arf1) (EC 3.6.5.-)
CYTH proteins stimulate the GTPase activity of ARF1, promoting the exchange of GTP for GDP and thereby inactivating ARF1 (Franco et al, 1998; Drin et al, 2008; reviewed in Jackson and Casanova, 2000).
Where:
  ARF1:GDP:CYTH1,2,3,4 = complex of Arf1-GDP, CYTH1,2,3,4
  Arf1-GDP = complex of Arf1, GDP
References, PMID: 18451304, 9707577, 10652516

Reaction 9: RAB33B:GTP binds RIC1:RGP1
Equation: RIC1:RGP1 [cytosol] + RAB33B:GTP [Golgi membrane] => RAB33B:GTP:RIC1:RGP1 [Golgi membrane]
Medial Golgi protein RAB33B binds to both components of the RAB6 GEF complex RIC1:RGP1, and interacts with the RIC1 subunit at a site that is distinct from the RAB6-interacting site. Activated RAB33B does not change the RAB6-directed GEF activity of the RIC1:RGP1 complex, nor does it affect RAB6 binding, however overexpression of RAB33B leads to loss of RAB6 from the Golgi (Starr et al, 2010; Pusapati et al, 2012). The significance of the interaction between RAB33B and the RIC1:RGP1 complex remains to be elucidated, however it is possible that RAB6 and RAB33B form a sequential RAB cascade that contributes to COPI-dependent retrograde traffic from the trans- to medial- Golgi.
Where:
  RIC1:RGP1 = complex of RGP1, RIC1
  RAB33B:GTP:RIC1:RGP1 = complex of RIC1:RGP1, RAB33B:GTP
References, PMID: 23091056, 20163571

Reaction 10: ARF1:GTP binds Golgin TRIP11
Equation: ARF1:GTP [Golgi membrane] + TRIP11:cargo [transport vesicle] => ARF1:GTP:TRIP11:cargo [Golgi membrane]
TRIP11, also known as GMAP210, is a cis-Golgi localized coiled coil Golgin with roles in anterograde and retrograde intra-Golgi trafficking (Infante et al, 1999; Pernet-Gallay et al, 2002). TRIP11 has an N-terminal amphipathic lipid packing sensor (ALPS) domain which binds preferentially to highly curved membranes such as those on veiscles, and a GRIP-related ARF binding (GRAB) domain at its C-terminus that binds to ARF1:GTP. This asymmetric binding allows TRIP11 to tether vesicles to the Golgi membrane. This asymmetric binding of TRIP11 is maintained in part by the fact that ARFGAP1 also contains an ALPS domain and therefore stimulates the GTPase activity of any ARF1:GTP that is present in the vesicular membrane (Drin et al, 2008; Cardenas et al, 2009; Gillingham et al, 2004).
Where:
  TRIP11:cargo = complex of TRIP11, cargo requiring TRIP11 for tethering
  cargo requiring TRIP11 for tethering = any of ALPP
  ARF1:GTP:TRIP11:cargo = complex of ARF1:GTP, TRIP11:cargo
References, PMID: 19715559, 12383348, 18451304, 15504911, 10189370

Participating genes (44): ALPP, ARF1, BET1L, COG1, COG2, COG3, COG4, COG5, COG6, COG7, COG8, CUX1, CYTH1, CYTH2, CYTH3, CYTH4, GOLGA5, GOLIM4, GOSR1, GOSR2, MAN1A1, MAN1A2, MAN1C1, MAN2A1, MAN2A2, NAPA, NAPB, NAPG, NSF, RAB30, RAB33B, RAB36, RAB39A, RAB41, RGP1, RIC1, SNAP29, STX16, STX5, STX6, TRIP11, VPS45, VTI1A, YKT6